Pathway: L-arginine biosynthesis
Organism: Polaromonas sp. (strain JS666 / ATCC BAA-500)

Class: Amino-acid biosynthesis

Sub-pathway: L-arginine from L-ornithine and carbamoyl phosphate
Step 2 of 3: Argininosuccinate synthase, gene argG (Bpro_1599), UniProt Q12D55, EC 6.3.4.5
  L-citrulline + L-aspartate + ATP = 2-(N(omega)-L-arginino)succinate + AMP + diphosphate + H(+) [RHEA:10932]
  Location: Cytoplasm
  Evidence for the pathway: by sequence model

Sub-pathway: N(2)-acetyl-L-ornithine from L-glutamate
Step 2 of 4: Acetylglutamate kinase, gene argB (Bpro_3982), UniProt Q125B6, EC 2.7.2.8
  N-acetyl-L-glutamate + ATP = N-acetyl-L-glutamyl 5-phosphate + ADP [RHEA:14629]
  Location: Cytoplasm
  Function: Catalyzes the ATP-dependent phosphorylation of N-acetyl-L-glutamate.
  Evidence for the pathway: by sequence model
